Relations of Homo sapiens PGAM1 in Recon X, through Pathway Commons
Pathway Commons derived these pairs by rule from the database's reactions. Any PMIDs belong to those reactions, and may not test the pair.

PGAM1 catalyses a step that follows the step catalysed by ACOT2 [PMID 216417, 254224, 2537226, 6252205, 16753811, 28245076 and 1 more]; ACOT4 [PMID 216417, 254224, 2537226, 6252205, 16753811, 28245076 and 1 more]; ACOT7 [PMID 216417, 254224, 2537226, 6252205, 16753811, 28245076 and 1 more]; ACYP1 [PMID 254224, 3039264, 7796909, 28245076, 28245077]; ACYP2 [PMID 254224, 3039264, 7796909, 28245076, 28245077]; BAAT [PMID 216417, 254224, 2537226, 6252205, 16753811, 28245076 and 1 more]; BPGM [PMID 254224, 15949708, 17052986, 28245076, 28245077]; EGFL8 [PMID 216417, 254224, 2537226, 6252205, 16753811, 28245076 and 1 more]; ENO2 [PMID 5939, 254224, 2045099, 2543188, 6626557, 28245076 and 1 more]; ENO3 [PMID 5939, 254224, 2543188, 6626557, 11506403, 28245076 and 1 more]; ESPN [PMID 216417, 254224, 2537226, 6252205, 16753811, 28245076 and 1 more]; GAPDH [PMID 2543188, 3170585, 10714828, 15949708, 17052986]; GAPDHS [PMID 2543188, 10714828, 15949708, 17052986, 21269272]; MIA3 [PMID 254224, 15949708, 17052986, 28245076, 28245077]; PGK1 [PMID 254224, 1278465, 2543188, 2846554, 3453121, 4827367 and 10 more]; PGK2 [PMID 254224, 1278465, 2543188, 2846554, 3453121, 4827367 and 9 more]; PPT1 [PMID 216417, 254224, 2537226, 6252205, 16753811, 28245076 and 1 more]; PPT2 [PMID 216417, 254224, 2537226, 6252205, 16753811, 28245076 and 1 more]; RWDD2A [PMID 254224, 3039264, 7796909, 28245076, 28245077].
PGAM1 catalyses a step that precedes the step catalysed by ACYP1 [PMID 3039264, 7796909, 15949708, 17052986]; ACYP2 [PMID 3039264, 7796909, 15949708, 17052986]; BPGM [PMID 254224, 15949708, 17052986, 28245076, 28245077]; ENO2 [PMID 5939, 254224, 2045099, 2462567, 2543188, 2846554 and 11 more]; ENO3 [PMID 5939, 254224, 2462567, 2543188, 2846554, 3208766 and 10 more]; GAPDH [PMID 10714828, 15949708, 17052986]; GAPDHS [PMID 10714828, 15949708, 17052986]; MIA3 [PMID 254224, 15949708, 17052986, 28245076, 28245077]; PGK1 [PMID 254224, 2543188, 15949708, 17052986, 18463139, 28245076 and 1 more]; PGK2 [PMID 254224, 2543188, 3453121, 15949708, 17052986, 28245076 and 1 more]; PHGDH [PMID 254224, 2543188, 10713460, 11751922, 15949708, 17052986 and 2 more]; RWDD2A [PMID 3039264, 7796909, 15949708, 17052986].
PGAM1 controls consumption of 2,3-bisphosphonato-D-glycerate(5-) [PMID 15949708, 17052986]; 2-phosphonato-D-glycerate(3-) [PMID 254224, 2543188, 28245076, 28245077]; 3-phosphonato-D-glycerate(3-) [PMID 254224, 2543188, 2846554, 4827367, 8447317, 15710582 and 2 more]; 3-phosphonato-D-glyceroyl phosphate(4-) [PMID 2543188, 15949708, 17052986].
PGAM1 controls production of 2,3-bisphosphonato-D-glycerate(5-) [PMID 2543188, 15949708, 17052986]; 2-phosphonato-D-glycerate(3-) [PMID 254224, 2543188, 2846554, 4827367, 8447317, 15710582 and 2 more]; 3-phosphonato-D-glycerate(3-) [PMID 254224, 2543188, 15949708, 17052986, 28245076, 28245077]; 3-phosphonato-D-glyceroyl phosphate(4-) [PMID 15949708, 17052986].